EC 3.5.1.59: N-carbamoylsarcosine amidase

Reaction catalysed:
- N-carbamoylsarcosine + H2O + 2 H(+) = sarcosine + NH4(+) + CO2
Other names: CSHase; N-carbamoylsarcosine amidohydrolase
Class: Hydrolases (EC 3.-.-.-) > Acting on carbon-nitrogen bonds, other than peptide bonds (EC 3.5.-.-) > In linear amides (EC 3.5.1.-)
Rhea reactions: N-carbamoylsarcosine + H2O + 2 H(+) = sarcosine + NH4(+) + CO2 (RHEA:20057)
Cofactors recorded on its proteins: sulfate (1)
Pathways recorded on its proteins:
- Amine and polyamine degradation; creatinine degradation; sarcosine from creatinine (1)

Swiss-Prot proteins (1 in 1 organisms):
- Arthrobacter sp: P32400
